Reaction catalysed:
- N(6)-acetyl-L-lysyl-[protein] + NAD(+) + H2O = 2''-O-acetyl-ADP-D-ribose + nicotinamide + L-lysyl-[protein]
Rhea reactions: N(6)-acetyl-L-lysyl-[protein] + NAD(+) + H2O = 2''-O-acetyl-ADP-D-ribose + nicotinamide + L-lysyl-[protein] (RHEA:43636)
Cofactors recorded on its proteins: Zn(2+) (172)

Swiss-Prot proteins (186 in 134 organisms):
- Aeropyrum pernix (strain ATCC 700893 / DSM 11879 / JCM 9820 / NBRC 100138 / K1): cobB (Q9YB13)
- Aggregatibacter actinomycetemcomitans (Actinobacillus actinomycetemcomitans) (Haemophilus actinomycetemcomitans): cobB (Q9ZAB8)
- Aquifex aeolicus (strain VF5): cobB (O67919)
- Arabidopsis thaliana (Mouse-ear cress): SRT1 (Q9FE17), SRT2 (Q94AQ6)
- Archaeoglobus fulgidus (strain ATCC 49558 / DSM 4304 / JCM 9628 / NBRC 100126 / VC-16): cobB1 (O28597), cobB2 (O30124)
- Aspergillus nidulans (strain FGSC A4 / ATCC 38163 / CBS 112.46 / NRRL 194 / M139) (Emericella nidulans): AN10449 (C8V3W5), AN7461 (Q5AW69), AN11873 (P0CS88), AN1226 (Q5BE04)
- Bacillus anthracis: cobB (Q81NT6)
- Bacillus cereus (strain ATCC 10987 / NRS 248): cobB (Q735N7)
- Bacillus cereus (strain ATCC 14579 / DSM 31 / CCUG 7414 / JCM 2152 / NBRC 15305 / NCIMB 9373 / NCTC 2599 / NRRL B-3711): cobB (Q81BT4)
- Bacillus cereus (strain ZK / E33L): cobB (Q639M6)
- Bacillus subtilis (strain 168): srtN (O07595)
- Bacillus thuringiensis subsp. konkukian (strain 97-27): cobB (Q6HH09)
- Bacteroides thetaiotaomicron (strain ATCC 29148 / DSM 2079 / JCM 5827 / CCUG 10774 / NCTC 10582 / VPI-5482 / E50): cobB (Q8A3H9)
- Batrachochytrium dendrobatidis (strain JAM81 / FGSC 10211) (Frog chytrid fungus): BATDEDRAFT_20316 (F4P804)
- Bdellovibrio bacteriovorus (strain ATCC 15356 / DSM 50701 / NCIMB 9529 / HD100): cobB (Q6MJJ2)
- Bordetella bronchiseptica (strain ATCC BAA-588 / NCTC 13252 / RB50) (Alcaligenes bronchisepticus): cobB (Q7WLE5)
- Bordetella pertussis (strain Tohama I / ATCC BAA-589 / NCTC 13251): cobB (Q7VX46)
- Bos taurus (Bovine): SIRT4 (Q1JQC6), SIRT7 (Q0P595)
- Bradyrhizobium diazoefficiens (strain JCM 10833 / BCRC 13528 / IAM 13628 / NBRC 14792 / USDA 110): cobB1 (Q89LY4), cobB2 (Q89EA6)
- Caenorhabditis briggsae: sir-2.1 (Q60L58)
- Caenorhabditis elegans: sir-2.4 (Q95Q89), sir-2.1 (Q21921), sir-2.2 (Q20480), sir-2.3 (Q20481)
- Caldanaerobacter subterraneus subsp. tengcongensis (strain DSM 15242 / JCM 11007 / NBRC 100824 / MB4) (Thermoanaerobacter tengcongensis): cobB1 (Q8R9N6), cobB2 (Q8R984)
- Caldivirga maquilingensis (strain ATCC 700844 / DSM 13496 / JCM 10307 / IC-167): cobB (A8MBU4)
- Campylobacter jejuni (strain RM1221): cobB (Q5HU51)
- Campylobacter jejuni subsp. jejuni serotype O:2 (strain ATCC 700819 / NCTC 11168): cobB (Q9JN05)
- Candida albicans (strain SC5314 / ATCC MYA-2876) (Yeast): HST1 (Q5AQ47), HST2 (Q5A985), HST3 (Q5A1W9), SIR2 (O59923)
- Candida glabrata (strain ATCC 2001 / BCRC 20586 / JCM 3761 / NBRC 0622 / NRRL Y-65 / CBS 138) (Yeast) (Nakaseomyces glabratus): SIR2 (Q6FWI7)
- Castor canadensis (American beaver): SIRT6 (A0A250YGJ5)
- Caulobacter vibrioides (strain ATCC 19089 / CIP 103742 / CB 15) (Caulobacter crescentus): cobB (Q9A2S6)
- Chromobacterium violaceum (strain ATCC 12472 / DSM 30191 / JCM 1249 / CCUG 213 / NBRC 12614 / NCIMB 9131 / NCTC 9757 / MK): cobB (Q7P1B9)
- Clostridium acetobutylicum (strain ATCC 824 / DSM 792 / JCM 1419 / IAM 19013 / LMG 5710 / NBRC 13948 / NRRL B-527 / VKM B-1787 / 2291 / W): cobB (Q97MB4)
- Clostridium perfringens (strain 13 / Type A): cobB (Q8XNS6)
- Clostridium tetani (strain Massachusetts / E88): cobB (Q899G3)
- Corynebacterium efficiens (strain DSM 44549 / YS-314 / AJ 12310 / JCM 11189 / NBRC 100395): cobB1 (Q8FUC8), cobB2 (Q8FRV5)
- Corynebacterium glutamicum (strain ATCC 13032 / DSM 20300 / JCM 1318 / BCRC 11384 / CCUG 27702 / LMG 3730 / NBRC 12168 / NCIMB 10025 / NRRL B-2784 / 534): cobB (Q8NSM4)
- Cutibacterium acnes (strain DSM 16379 / KPA171202) (Propionibacterium acnes): cobB (Q6A5T5)
- Danio rerio (Zebrafish) (Brachydanio rerio): sirt2 (Q7ZVK3)
- Deinococcus radiodurans (strain ATCC 13939 / DSM 20539 / JCM 16871 / CCUG 27074 / LMG 4051 / NBRC 15346 / NCIMB 9279 / VKM B-1422 / R1): cobB (Q9RYD4)
- Desulfosudis oleivorans (strain DSM 6200 / JCM 39069 / Hxd3) (Desulfococcus oleovorans): cobB (A9A0B2)
- Dictyostelium discoideum (Social amoeba): sir2A (Q54QE6), sir2B (Q54LF0), sir2C (Q54P49), sir2D (Q54GV7), sir2E (Q55DB0)
- Drosophila melanogaster (Fruit fly): Sirt4 (Q8IRR5), Sirt6 (Q9VH08), Sirt7 (Q9VAQ1), Sirt1 (Q9VK34), Sirt2 (Q9I7I7)
- Enterococcus faecalis (strain ATCC 700802 / V583): cobB (Q839C6)
- Eremothecium gossypii (strain ATCC 10895 / CBS 109.51 / FGSC 9923 / NRRL Y-1056) (Yeast) (Ashbya gossypii): SIR2 (Q757M7)
- Escherichia coli (strain K12): cobB (P75960)
- Escherichia coli O157:H7: cobB (Q8X8E0)
- Escherichia coli O6:H1 (strain CFT073 / ATCC 700928 / UPEC): cobB (Q8FIM4)
- Fusarium oxysporum f. sp. lycopersici (strain 4287 / CBS 123668 / FGSC 9935 / NRRL 34936) (Fusarium vascular wilt of tomato): SIR5 (A0A0J9UVG7)
- Fusobacterium nucleatum subsp. nucleatum (strain ATCC 25586 / DSM 15643 / BCRC 10681 / CIP 101130 / JCM 8532 / KCTC 2640 / LMG 13131 / VPI 4355): cobB (Q8REC3)
- Geobacillus kaustophilus (strain HTA426): cobB1 (Q5L014), cobB2 (Q5KZE8)
- Halalkalibacterium halodurans (strain ATCC BAA-125 / DSM 18197 / FERM 7344 / JCM 9153 / C-125) (Bacillus halodurans): cobB (Q9KEE5)
- Haloarcula marismortui (strain ATCC 43049 / DSM 3752 / JCM 8966 / VKM B-1809) (Halobacterium marismortui): cobB (Q5V4Q5)
- Helicobacter hepaticus (strain ATCC 51449 / 3B1): cobB (Q7VIN2)
- Helicobacter pylori (strain ATCC 700392 / 26695) (Campylobacter pylori): cobB (O25849)
- Helicobacter pylori (strain J99 / ATCC 700824) (Campylobacter pylori J99): cobB (Q9ZJW8)
- Homo sapiens (Human): SIRT1 (Q96EB6), SIRT2 (Q8IXJ6), SIRT3 (Q9NTG7), SIRT4 (Q9Y6E7), SIRT6 (Q8N6T7), SIRT7 (Q9NRC8)
- Kluyveromyces lactis (strain ATCC 8585 / CBS 2359 / DSM 70799 / NBRC 1267 / NRRL Y-1140 / WM37) (Yeast) (Candida sphaerica): SIR2 (P33294)
- Lactiplantibacillus plantarum (strain ATCC BAA-793 / NCIMB 8826 / WCFS1) (Lactobacillus plantarum): cobB (Q88ZA0)
- Laribacter hongkongensis (strain HLHK9): cobB (C1DBX3)
- Leishmania major: SIR2rp1 (Q25337), SIR2rp2 (Q4QB33)
- Leptospira interrogans serogroup Icterohaemorrhagiae serovar Lai (strain 56601): cobB (Q8F3Z6)
- Leptospira interrogans serogroup Icterohaemorrhagiae serovar copenhageni (strain Fiocruz L1-130): cobB (Q72RR0)
- Listeria innocua serovar 6a (strain ATCC BAA-680 / CLIP 11262): cobB (Q927A7)
- Listeria monocytogenes serotype 4b (strain F2365): cobB (Q71W25)
- Listeria monocytogenes serovar 1/2a (strain ATCC BAA-679 / EGD-e): cobB (Q8Y3U2)
- Macaca fascicularis (Crab-eating macaque) (Cynomolgus monkey): SIRT2 (Q4R834), SIRT6 (A0A2K5TU92)
- Methanopyrus kandleri (strain AV19 / DSM 6324 / JCM 9639 / NBRC 100938): cobB (Q8TWG0)
- Methylococcus capsulatus (strain ATCC 33009 / NCIMB 11132 / Bath): cobB (Q607X6)
- Monosiga brevicollis (Choanoflagellate): 15984 (A9UVV1)
- Mus musculus (Mouse): Sirt1 (Q923E4), Sirt2 (Q8VDQ8), Sirt3 (Q8R104), Sirt4 (Q8R216), Sirt6 (P59941), Sirt7 (Q8BKJ9)
- Mycobacterium avium (strain 104): cobB1 (A0QDH4), cobB2 (A0QC96)
- Mycobacterium bovis (strain ATCC BAA-935 / AF2122/97): cobB (P66814)
- Mycobacterium leprae (strain TN): cobB (Q9CBW6)
- Mycobacterium tuberculosis (strain ATCC 25177 / H37Ra): cobB (A5U1J9)
- Mycobacterium tuberculosis (strain ATCC 25618 / H37Rv): cobB (P9WGG3)
- Mycobacterium tuberculosis (strain CDC 1551 / Oshkosh): cobB (P9WGG2)
- Mycolicibacterium paratuberculosis (strain ATCC BAA-968 / K-10) (Mycobacterium paratuberculosis): cobB (Q73WM7)
- Mycolicibacterium smegmatis (strain ATCC 700084 / mc(2)155) (Mycobacterium smegmatis): sir2 (A0R2N3)
- Oceanobacillus iheyensis (strain DSM 14371 / CIP 107618 / JCM 11309 / KCTC 3954 / HTE831): cobB (Q8ELR0)
- Oryza sativa subsp. indica (Rice): SRT1 (B8ARK7)
- Oryza sativa subsp. japonica (Rice): SRT1 (Q7XWV4)
- Pasteurella multocida (strain Pm70): cobB (Q9CM50)
- Plasmodium falciparum (isolate 3D7): Sir2B (Q8IKW2)
- Pongo abelii (Sumatran orangutan) (Pongo pygmaeus abelii): SIRT2 (Q5RBF1)
- Proteus mirabilis (strain HI4320): npdA (B4EVF5)
- Pseudomonas aeruginosa (strain ATCC 15692 / DSM 22644 / CIP 104116 / JCM 14847 / LMG 12228 / 1C / PRS 101 / PAO1): cobB1 (Q9I4L0), cobB2 (Q9I4E1)
- Pseudomonas putida (strain ATCC 47054 / DSM 6125 / CFBP 8728 / NCIMB 11950 / KT2440): cobB (Q88BY5)
- Pseudomonas syringae pv. tomato (strain ATCC BAA-871 / DC3000): cobB1 (Q88A13), cobB2 (Q885X7), cobB3 (Q882K4), cobB4 (Q87W79)
- Pyrobaculum aerophilum (strain ATCC 51768 / DSM 7523 / JCM 9630 / CIP 104966 / NBRC 100827 / IM2): cobB1 (Q8ZU41), cobB2 (Q8ZT00)
- Pyrococcus abyssi (strain GE5 / Orsay): cobB (Q9UZE7)
- Pyrococcus furiosus (strain ATCC 43587 / DSM 3638 / JCM 8422 / Vc1): cobB (Q8U1Q1)
- Pyrococcus horikoshii (strain ATCC 700860 / DSM 12428 / JCM 9974 / NBRC 100139 / OT-3): cobB (O58669)
- Ralstonia nicotianae (strain ATCC BAA-1114 / GMI1000) (Ralstonia solanacearum): cobB (Q8Y015)
- Rattus norvegicus (Rat): Sirt1 (A0A0G2JZ79), Sirt2 (Q5RJQ4), Sirt7 (B2RZ55)
- Rhodopirellula baltica (strain DSM 10527 / NCIMB 13988 / SH1): cobB (Q7UFQ9)
- Rhodopseudomonas palustris (strain ATCC BAA-98 / CGA009): cobB (Q6N6U0)
- Saccharolobus solfataricus (strain ATCC 35092 / DSM 1617 / JCM 11322 / P2) (Sulfolobus solfataricus): cobB (Q97VX5)
- Saccharomyces cerevisiae (strain ATCC 204508 / S288c) (Baker's yeast): HST1 (P53685), HST2 (P53686), HST3 (P53687), HST4 (P53688), SIR2 (P06700)
- Salmonella typhi: cobB (P0A2F3)
- Salmonella typhimurium (strain LT2 / SGSC1412 / ATCC 700720): cobB (P0A2F2)
- Schizosaccharomyces pombe (strain 972 / ATCC 24843) (Fission yeast): hst2 (Q9USN7), hst4 (Q9UR39), sir2 (O94640)
- Shewanella oneidensis (strain ATCC 700550 / JCM 31522 / CIP 106686 / LMG 19005 / NCIMB 14063 / MR-1): cobB (Q8EFN2)
- Shigella flexneri: cobB (Q83RR8)
- Shouchella clausii (strain KSM-K16) (Alkalihalobacillus clausii): cobB (Q5WKC8)
- Staphylococcus aureus (strain COL): cobB (Q5HE07)
- Staphylococcus aureus (strain MRSA252): cobB (Q6GEN2)
- Staphylococcus aureus (strain MSSA476): cobB (Q6G7B7)
- Staphylococcus aureus (strain MW2): cobB (Q8NVC8)
- Staphylococcus aureus (strain Mu50 / ATCC 700699): cobB (P66815)
- Staphylococcus aureus (strain N315): cobB (P66816)
- Staphylococcus aureus (strain NCTC 8325 / PS 47): cobB (Q53700)
- Staphylococcus epidermidis (strain ATCC 12228 / FDA PCI 1200): cobB (Q8CNF4)
- Staphylococcus epidermidis (strain ATCC 35984 / DSM 28319 / BCRC 17069 / CCUG 31568 / BM 3577 / RP62A): cobB (Q5HM33)
- Streptomyces coelicolor (strain ATCC BAA-471 / A3(2) / M145): cobB1 (Q9RL35), cobB2 (Q8CJM9)
- Sulfolobus acidocaldarius (strain ATCC 33909 / DSM 639 / JCM 8929 / NBRC 15157 / NCIMB 11770): cobB (Q4JBN2)
- Sulfurisphaera tokodaii (strain DSM 16993 / JCM 10545 / NBRC 100140 / 7) (Sulfolobus tokodaii): cobB (Q974M6)
- Symbiobacterium thermophilum (strain DSM 24528 / JCM 14929 / IAM 14863 / T): cobB (Q67KQ0)
- Thermococcus kodakarensis (strain ATCC BAA-918 / JCM 12380 / KOD1) (Pyrococcus kodakaraensis (strain KOD1)): cobB (Q5JG47)
- Thermococcus sibiricus (strain DSM 12597 / MM 739): cobB (C6A243)
- Thermodesulfovibrio yellowstonii (strain ATCC 51303 / DSM 11347 / YP87): cobB (B5YJW3)
- Thermotoga maritima (strain ATCC 43589 / DSM 3109 / JCM 10099 / NBRC 100826 / MSB8): cobB (Q9WYW0)
- Thermus thermophilus (strain ATCC 27634 / DSM 579 / HB8): cobB (Q5SIH7)
- Thermus thermophilus (strain ATCC BAA-163 / DSM 7039 / HB27): cobB (Q72IV5)
- Treponema denticola (strain ATCC 35405 / DSM 14222 / CIP 103919 / JCM 8153 / KCTC 15104): cobB (Q73KE1)
- Trypanosoma brucei brucei (strain 927/4 GUTat10.1): SIR2rp1 (Q57V41), SIR2rp2 (Q57YZ9)
- Vibrio cholerae serotype O1 (strain ATCC 39315 / El Tor Inaba N16961): cobB (Q9KRX4)
- Vibrio parahaemolyticus serotype O3:K6 (strain RIMD 2210633): cobB (Q87PH8)
- Vibrio vulnificus (strain CMCP6): cobB (Q8D9J9)
- Vibrio vulnificus (strain YJ016): cobB (Q7MKT7)
- Xanthomonas campestris pv. campestris (strain 8004): cobB (Q4UZX0)
- Xanthomonas campestris pv. campestris (strain ATCC 33913 / DSM 3586 / NCPPB 528 / LMG 568 / P 25): cobB (Q8PDM9)
- Xanthomonas campestris pv. campestris (strain B100): cobB (B0RM75)
- Xanthomonas citri pv. citri (strain 306): cobB (Q8PQK3)
- Yersinia pestis: cobB (Q8ZFR1)
- Yersinia pseudotuberculosis serotype I (strain IP32953): cobB (Q669P6)

This is EC 2.3.1.286, protein acetyllysine N-acetyltransferase.
Other names: NAD(+)-dependent protein deacetylase; protein lysine deacetylase
Class: Transferases (EC 2.-.-.-) > Acyltransferases (EC 2.3.-.-) > Transferring groups other than amino-acyl groups (EC 2.3.1.-)
Comments:
- The enzyme, found in all domains of life, is involved in gene regulation by deacetylating proteins.
- Some of the 2''-O-acetyl-ADP-D-ribose converts non-enzymically to 3''-O-acetyl-ADP-D-ribose.
